ACYP2: innate immunity interactions
Curated in InnateDB. Organism: Homo sapiens.

- ACYP2 interacts with CEBPD (physical association; ACYP2 dna). chromatin immunoprecipitation array, keratinocyte, breast, PMID 21072181
- ACYP2 interacts with CREBZF (physical association). two hybrid, PMID 25416956
- ACYP2 interacts with SULT2B1 (physical association). two hybrid, PMID 25416956